Reactions and enzymes of one metabolic pathway
1. 7,8-dihydroneopterin = 6-(hydroxymethyl)-7,8-dihydropterin + glycolaldehyde
   enzyme: dihydroneopterin aldolase (EC 4.1.2.25) [Saccharomyces cerevisiae S288C FOL1; Escherichia coli K-12 folB; Arabidopsis thaliana FOLB1, FOLB2, FOLB3; Bacillus subtilis subsp. subtilis str. 168 folB]
   note: natural substrates
   ids: KEGG R03504; MetaCyc H2NEOPTERINALDOL-RXN; SABIO-RK 3293; BRENDA BR357
2. 7,8-Dihydroneopterin + Orthophosphate <=> Dihydroneopterin phosphate + H2O
   enzyme:  (EC 3.6.1)
   note: natural substrates
   ids: KEGG R04621; MetaCyc DIHYDRONEOPTERIN-MONO-P-DEPHOS-RXN
3. ATP + 6-hydroxymethyl-7,8-dihydropterin = AMP + 6-hydroxymethyl-7,8-dihydropterin diphosphate
   enzyme: 2-amino-4-hydroxy-6-hydroxymethyldihydropteridine diphosphokinase (EC 2.7.6.3) [Saccharomyces cerevisiae S288C FOL1; Escherichia coli K-12 folK; Arabidopsis thaliana CytHPPK/DHPS, MitHPPK/DHPS; Bacillus subtilis subsp. subtilis str. 168 folK]
   note: natural substrates
   ids: KEGG R03503; MetaCyc H2PTERIDINEPYROPHOSPHOKIN-RXN; SABIO-RK 3292; BRENDA BR47856
4. 2,5-diamino-6-(5-phospho-D-ribosylamino)pyrimidin-4(3H)-one = 7,8-dihydroneopterin 3'-phosphate + H2O
   enzyme: 2,5-diamino-6-(5-phospho-D-ribosylamino)pyrimidin-4(3H)-one isomerase/dehydratase (EC 4.2.1.160)
   note: natural substrates
   ids: MetaCyc RXN-15730; BRENDA BR51538
5. GTP + 4 H2O = formate + 2,5-diamino-6-hydroxy-4-(5-phospho-D-ribosylamino)pyrimidine + 2 phosphate
   enzyme: GTP cyclohydrolase II (EC 3.5.4.25) [Saccharomyces cerevisiae S288C RIB1; Escherichia coli K-12 ribA; Arabidopsis thaliana RIBA1, RIBA3; Bacillus subtilis subsp. subtilis str. 168 ribBA]
   note: multi-step reaction; natural substrates, multi-step reaction
   ids: KEGG R00425; MetaCyc GTP-CYCLOHYDRO-II-RXN; BRENDA BR26117
Gene names in square brackets are Swiss-Prot proteins with that EC number.

Pathway: 6-hydroxymethyl-dihydropterin diphosphate biosynthesis III (Chlamydia) (MetaCyc pathway; reactions matched in BKMS-react)